Text mining of the figure suggests these Homo sapiens genes: MTCH2, BID, BAX, FAS, FADD, CASP3, TRADD, RIPK1, XIAP

Caption: Doxorubicin-induced apoptosis via the extrinsic pathway. The extrinsic pathway is regulated by the death receptors (Fas, the TNF receptor superfamily 1A (TNFR1), TNF-related apoptosis-inducing ligand receptors 10a (TRAIL1) and TRAIL2 (10b)) which are overstimulated during Dox exposure. The death-inducing signaling complex (DISC), “complexes I and II”, is formulated by the assembly of dynamic multi-proteins, that operate as molecular platforms that regulate Casp-8. Activated Casp-8 facilitates the proteolytic maturation of executioner Casp-3/6/7 which drives apoptosis via DNA damage. Simultaneously, Dox-mediated cleavage of pro-apoptotic BH3-interacting domain death agonist (BID) forms truncated BID (tBID). The tBID is then translocated to the outer mitochondrial membrane via a Fas-dependent pathway, which is reliant on the binding of modulator of apoptosis 1 (MOAP1) to the BID receptor mitochondrial carrier 2 (MTCH2). Dox also mediates the reduction of cFLIPs and XIAP via NF-κβ overexpression to trigger the onset and progression of apoptosis
Paper: Molecular insights into the pathophysiology of doxorubicin-induced cardiotoxicity: a graphical representation. Nonhlakanipho F. Sangweni, et al. Arch Toxicol. 2022;96(6):1541-1550. PMC9095530, F6
Pathway figure: Molecular insights into the pathophysiology of doxorubicin-induced cardiotoxicity: a graphical representation
